cg2627 regulon
Corynebacterium glutamicum ATCC 13032, CoryneRegNet 7

Activated targets (6):
Operon starting at cg1226
  - pobB (cg1226): predicted
  - benK3 (cg1225): predicted
Operon starting at cg2631
  - pcaB1 (cg2629): experimental, PMID 20081038
  - pcaI (cg2628): experimental, PMID 20081038
  - pcaG (cg2630): experimental, PMID 20081038
  - pcaH (cg2631): site aacccctgaccttcggggtt, experimental, PMID 20081038
